Regulon: PipR regulon
Species: Streptococcus dysgalactiae subsp. equisimilis GGS_124
Database: RegPrecise 3
Biological process: Phage infection protein
Regulator family: TetR
Regulator locus tag: SDEG_2116
Regulog: PipR - Streptococcaceae
Regulator type: Transcription factor
Size: 2 genes in 2 operons
Method: comparative genomics reconstruction; positions are relative to the first gene's start codon

Regulated operons:
Operon pip
  Site: TTTAGACATAATGTCCAAA at -89 (score 6.2)
  pip (SDEG_2115): Phage infection protein
Operon pipR
  Site: TTTGGACATTATGTCTAAA at -43 (score 6.2)
  pipR (SDEG_2116): Transcriptional regulator, TetR family
